L-lysine biosynthesis via DAP pathway in Staphylococcus carnosus (strain TM300)

Class: Amino-acid biosynthesis

Sub-pathway: (S)-tetrahydrodipicolinate from L-aspartate
Step 3 of 4: 4-hydroxy-tetrahydrodipicolinate synthase, gene dapA (Sca_1039), UniProt B9DP23, EC 4.3.3.7
  L-aspartate 4-semialdehyde + pyruvate = (2S,4S)-4-hydroxy-2,3,4,5-tetrahydrodipicolinate + H2O + H(+) [RHEA:34171]
  Location: Cytoplasm
  Evidence for the pathway: by sequence model
Step 4 of 4: 4-hydroxy-tetrahydrodipicolinate reductase, gene dapB (Sca_1040), UniProt B9DP24, EC 1.17.1.8
  (S)-2,3,4,5-tetrahydrodipicolinate + NAD(+) + H2O = (2S,4S)-4-hydroxy-2,3,4,5-tetrahydrodipicolinate + NADH + H(+) [RHEA:35323]
  (S)-2,3,4,5-tetrahydrodipicolinate + NADP(+) + H2O = (2S,4S)-4-hydroxy-2,3,4,5-tetrahydrodipicolinate + NADPH + H(+) [RHEA:35331]
  Location: Cytoplasm
  Evidence for the pathway: by sequence model

Sub-pathway: LL-2,6-diaminopimelate from (S)-tetrahydrodipicolinate (acetylase route)
Step 1 of 3: 2,3,4,5-tetrahydropyridine-2,6-dicarboxylate N-acetyltransferase, gene dapH (Sca_1041), UniProt B9DP25, EC 2.3.1.89
  (S)-2,3,4,5-tetrahydrodipicolinate + acetyl-CoA + H2O = L-2-acetamido-6-oxoheptanedioate + CoA [RHEA:13085]
  Function: Catalyzes the transfer of an acetyl group from acetyl-CoA to tetrahydrodipicolinate.
  Evidence for the pathway: by sequence model
